Investigating the Role and Underlying Mechanisms of 18Beta-Glycyrrhetinic Acid in the Therapy of Ulcerative Colitis Through Modulation of the PPARG/NFKB Signaling Pathway
Investigating the Role and Underlying Mechanisms of 18β-Glycyrrhetinic Acid in the Therapy of Ulcerative Colitis Through Modulation of the PPAR-γ/NF-κB Signaling Pathway. Aijing Zhu, et al. J Inflamm Res. 2025;18(NA). PMC12166955, F7

The role of the peroxisome proliferator-activated receptor γ (PPAR-γ)/nuclear factor kappa-B (NF-κB) signaling pathway in 18β-GA’s inhibition of DSS-induced UC

Candidate Homo sapiens genes, from OCR of the figure and alias matching: RXRA, RXRB, RXRG, CHUK, IKBKB, NFKBIA, IFIT3, TNFRSF1A, ARHGEF5, SQSTM1, STIP1, H3P7, RELA, SYT1, GORASP1, WNK1, PPARA, PPARD, PPARG
